Pathway figure: Oncogenic YAP promotes radioresistance and genomic instability in medulloblastoma through IGF2-mediated Akt activation
Paper: Oncogenic YAP promotes radioresistance and genomic instability in medulloblastoma through IGF2-mediated Akt activation. Africa Fernandez-L, et al. Oncogene. 2012 Apr 12;31(15):1923-1937. PMC3583298, F7
Possible Homo sapiens genes, matched automatically to the figure's text: IGF2, ATM, GTS

Caption: Model suggesting the mechanism through which oncogenic YAP expression permits cell proliferation and survival after radiation-induced DNA damage. YAP induces IGF2 expression in CGNPs and medulloblastoma cells. IGF2 activates the PI3K/Akt pathway, promoting survival and increasing proliferation of these cells. In addition, increased activation of Akt leads to faster ATM and Chk2 dephosphorylation after radiation, subsequently deactivating the DNA damage response and removing the G1/S and G2/M checkpoints. Favoring survival, proliferation and genomic instability confers an advantage to YAP-expressing tumor cells. Inhibiting IGF2/Akt signaling in tumors with high YAP expression may prevent recurrence and enable use of lower radiation doses by increasing tumor cell radiosensitivity.
